Glutathione S-transferase theta-1 (gene GSTT1, UniProt Q2NL00, BMDBP01241)

Organism: Bos taurus
Type: enzyme
EC: 2.5.1.18
General function: Posttranslational modification, protein turnover, chaperones
Specific function: Conjugation of reduced glutathione to a wide number of exogenous and endogenous hydrophobic electrophiles. Also binds steroids, bilirubin, carcinogens and numerous organic anions. Has dichloromethane dehalogenase activity.

Associated metabolites:
Bilirubin; Glutathione